NrdR regulon
Shewanella sp W3-18-1, RegPrecise 3

Biological process: Deoxyribonucleotide biosynthesis
Effector: Deoxyribonucleotides
Regulator family: NrdR
Regulator locus tag: Sputw3181_1233
Regulog: NrdR - Shewanellaceae
Regulator type: Transcription factor
Regulation mode: repressor
Size: 5 genes in 2 operons
Method: comparative genomics reconstruction; positions are relative to the first gene's start codon

Regulated operons:
Operon nrdD-nrdG
  Sites: ACGCTATATATTGTGC at -79 (score 4.4); TCACTATATGTAGTGT at -48 (score 5.2)
  nrdD (Sputw3181_2559): Ribonucleotide reductase of class III (anaerobic), large subunit (EC 1.17.4.2)
  nrdG (Sputw3181_2558): Ribonucleotide reductase of class III (anaerobic), activating protein (EC 1.97.1.4)
Operon nrdA-nrdB-SO2417
  Sites: CCTCACTATCTTGTAT at -202 (score 3.7); ACACCATATCTTGTGT at -171 (score 5)
  nrdA (Sputw3181_1939): Ribonucleotide reductase of class Ia (aerobic), alpha subunit (EC 1.17.4.1)
  nrdB (Sputw3181_1938): Ribonucleotide reductase of class Ia (aerobic), beta subunit (EC 1.17.4.1)
  SO2417 (Sputw3181_1937): Ferredoxin
